superpathway of pyrimidine ribonucleosides salvage

Source: MetaCyc pathway diagram

Identifier: PWY-7196

Processes:
1. H+ + H2O + cytidine => uridine + ammonium
   catalysed by: YLR245C; Cdd; Cdd (needs or is activated by Zn2+) (inhibited by pyrimidin-2-one-ribonucleoside, 5-fluoropyrimidin-2-one-ribonucleoside); AT2G19570 (needs or is activated by Zn2+) (inhibited by uridine, o-phenanthroline, ammonium); cytidine deaminase
2. uridine + H2O => D-ribofuranose + uracil
   catalysed by: RihB; ribonucleoside hydrolase; RihC; RihA; YDR400W [nuclear lumen]
3. uracil + PRPP => diphosphate + UMP
   catalysed by: YHR128W; AT3G53900 [plastid]
4. ATP + uridine => ADP + UMP + H+
   catalysed by: Udk; UCK 2; UCK 1; AT5G40870 [plastid stroma]; YNR012W
5. ATP + UMP => UDP + ADP
   catalysed by: UMP/CMP kinase (inhibited by Ap5A); UMP/CMP kinase; PyrH (needs or is activated by GTP) (inhibited by UTP); YKL024C
6. cytidine + ATP => ADP + H+ + CMP
   catalysed by: cytidine kinase; YNR012W; Udk; UCK 1; UCK 2
7. CMP + ATP <=> CDP + ADP
   catalysed by: UMP/CMP kinase; YKL024C; Cmk
8. ATP + CDP => CTP + ADP
   catalysed by: AT4G09320; Adk; Ndk; nucleoside diphosphate kinase; nucleoside diphosphate kinase (NDK B, NDK A)
9. ATP + UDP => UTP + ADP
   catalysed by: Adk (inhibited by AMP); nucleoside diphosphate kinase; nucleoside diphosphate kinase (NDK B, NDK A); Ndk; AT4G09320
10. H2O + gln + UTP + ATP => CTP + 2 H+ + phosphate + ADP + glu
   catalysed by: CTP synthase 1; PyrG (needs or is activated by GTP, Mg2+) (inhibited by CTP, 2-thiouridine 5'-triphosphate, L-glutamate-5-semialdehyde, thiourea dioxide); PyrG; CTP synthase 2
